EC 1.1.1.205, IMP dehydrogenase (SABIO-RK enzyme)
Other names: IMP:NAD+ oxidoreductase; inosine-5'-phosphate dehydrogenase; inosinic acid dehydrogenase; inosinate dehydrogenase; inosine 5'-monophosphate dehydrogenase; inosine monophosphate dehydrogenase; IMP oxidoreductase; inosine monophosphate oxidoreductase
Class: Oxidoreductases > Acting on the CH-OH group of donors > With NAD(+) or NADP(+) as acceptor

Reactions measured:
- NAD+ + H2O + IMP <-> NADH + H+ + XMP
- H2O + IMP + thio-NAD+ <-> H+ + XMP + thio-NADH
- H2O + IMP + Nicotinamide hypoxanthine dinucleotide <-> H+ + XMP + Deamino-NADH
- H2O + IMP + 3-Pyridinealdehyde-NAD+ <-> H+ + XMP + 3-Pyridinealdehyde-NADH
- H2O + IMP + 3-Acetylpyridine-adenine dinucleotide <-> H+ + XMP + Reduced 3-acetylpyridine-adenine dinucleotide
- H2O + IMP + Nicotinamide guanine dinucleotide <-> H+ + XMP + Reduced nicotinamide guanine dinucleotide